Transcription factor: PRDM2 (PR/SET domain 2)
Organism: Homo sapiens
Source: CollecTRI
Content: signed transcription factor to target gene interactions collected from curated and text-mined resources

Activated targets (1):
- HMOX1 (heme oxygenase 1): ExTRI, GOA, SIGNOR; PMID 8654390, 9111337

Repressed targets (2):
- IGF1 (insulin like growth factor 1): ExTRI, GEREDB; PMID 16953217, 19602237
- MYC (MYC proto-oncogene, bHLH transcription factor): ExTRI, NTNU curated; PMID 16356493

Targets with no sign in the literature, counted as activated by default (9):
- SWI5 (SWI5 homologous recombination repair protein): ExTRI; PMID 9111337
- IL10 (interleukin 10): ExTRI; PMID 19828627
- TKT (transketolase): ExTRI; PMID 9334209
- NFATC1 (nuclear factor of activated T cells 1): GEREDB; PMID 20417662
- PRDM2 (PR/SET domain 2): ExTRI; PMID 11719434, 15069684, 16356493, 17103461, 19602237, 20159667
- KMT5A (lysine methyltransferase 5A): TRRUST; PMID 24423864
- LHB (luteinizing hormone subunit beta): ExTRI; PMID 17244763
- SFTPC (surfactant protein C): ExTRI; PMID 19574421
- IL2 (interleukin 2): ExTRI; PMID 18025173
